EC 3.5.4.43, hydroxydechloroatrazine ethylaminohydrolase (SABIO-RK enzyme)
Other names: 4-(ethylamino)-2-hydroxy-6-(isopropylamino)-1,3,5-triazine ethylaminohydrolase; AtzB; hydroxyatrazine ethylaminohydrolase
Class: Hydrolases > Acting on carbon-nitrogen bonds, other than peptide bonds > In cyclic amidines

Reactions measured:
- H2O + Hydroxyatrazine <-> Ethylamine + N-Isopropylammelide
- H2O + 6-Hydroxy-4-(N-isopropylamino)-2-(N-methylamino)-1,3,5-triazine <-> Methylamine + N-Isopropylammelide
- H2O + 2,4-Diisopropylamino-6-hydroxy-1,3,5-triazine <-> 2-Aminopropane + N-Isopropylammelide
- H2O + 2-Chloro-4-hydroxy-6-(N-isopropylamino)-1,3,5-triazine <-> Cl- + N-Isopropylammelide
- H2O + 2-Chloro-4-(N-ethylamino)-6-hydroxy-1,3,5-triazine <-> Cl- + 2,4-Dihydroxy-6-(N'-ethyl)amino-1,3,5-triazine